Organism: Homo sapiens

Regulation collected from pathway and interaction resources:
- CXCL8 (Interleukin-8) activates [this gene product] [CellCall, CellChatDB, CellPhoneDB, CellTalkDB, DIP, DLRP, Fantom5, Guide2Pharma, HINT, HPMR, HPRD, ICELLNET, InnateDB, KEGG, Lit-BM-17, Ramilowski2015, SIGNOR, STRING, UniProt, Wang, connectomeDB2020, iTALK, scConnect; PMID 1379593, 10188995, 15282370, 15946947, 1840701, 8137938, 8940121, 10206993, 10368283, 8550564, 9195914, 9553055, 9725262, 12628493, 37433790, 8245475, 8662882, 8702798, 9485196, 10699158, 11350788, 22262769]
- CXCL1 (Growth-regulated alpha protein) activates [this gene product] [CellCall, CellChatDB, CellPhoneDB, CellTalkDB, DIP, Fantom5, Guide2Pharma, HINT, HPMR, HPRD, ICELLNET, KEGG, Ramilowski2015, SPIKE, STRING, UniProt, Wang, connectomeDB2020, iTALK, scConnect; PMID 10188995, 12964882, 129648828702798, 1379593, 8550564, 8702798, 8940121, 9260277, 9195914, 10699158, 16189514]
- CXCL2 (C-X-C motif chemokine 2) activates [this gene product] [CellCall, CellChatDB, CellTalkDB, Fantom5, HPMR, HPRD, Ramilowski2015, SPIKE, Wang, connectomeDB2020, iTALK; PMID 10188995, 12964882, 129648828702798, 1379593, 8550564, 8702798, 8940121, 9260277, 93, 16189514]
- CXCL3 (C-X-C motif chemokine 3) activates [this gene product] [CellCall, CellChatDB, CellTalkDB, Fantom5, HPMR, HPRD, Ramilowski2015, SPIKE, Wang, connectomeDB2020, iTALK; PMID 10188995, 12964882, 129648828702798, 1379593, 8550564, 8702798, 8940121, 9260277, 87, 16189514]
- CXCL6 (C-X-C motif chemokine 6) activates [this gene product] [CellCall, CellChatDB, CellPhoneDB, CellTalkDB, DLRP, Fantom5, Guide2Pharma, HINT, HPMR, HPRD, ICELLNET, InnateDB, KEGG, Ramilowski2015, SPIKE, STRING, UniProt, Wang, connectomeDB2020, iTALK, scConnect; PMID 10593335, 12964882, 8702798, 9692902, 9485196, 22633458, 10699158, 16189514]
- CXCL5 (C-X-C motif chemokine 5) activates [this gene product] [CellCall, CellChatDB, CellPhoneDB, CellTalkDB, DIP, DLRP, Fantom5, HINT, HPMR, HPRD, InnateDB, Ramilowski2015, SPIKE, STRING, UniProt, Wang, connectomeDB2020, iTALK; PMID 10593335, 12964882, 8702798, 9692902, 9485196, 10699158, 16189514]
- PPBP (Platelet basic protein) activates [this gene product] [CellCall, CellPhoneDB, CellTalkDB, DIP, Fantom5, HINT, HPMR, HPRD, ICELLNET, KEGG, Ramilowski2015, SPIKE, STRING, Wang, connectomeDB2020, iTALK; PMID 1427896, 8137938, 8195702, 8702798, 22633458, 24335961, 16189514]
- GNAI2 (Guanine nucleotide-binding protein G(i) subunit alpha-2) acts on [this gene product] [BioGRID, CellTalkDB, Cellinker, Fantom5, HPRD, MPPI, Ramilowski2015, SPIKE, STRING, connectomeDB2020, iTALK; PMID 8662698, 8903513, 89, 16189514]
- REEP5 (Receptor expression-enhancing protein 5) activates [this gene product] [SIGNOR; PMID 27966653]
- Signalling regulators without a cited paper, each activates [this gene product]: AZI2, MED1, NAA25, NAPSA, NCKAP1, OSGEPL1, PEBP1, TCIM, TCN1, TCN2, TUBGCP2 [KEGG]; CCL1, CCL11, CCL13, CCL14, CCL15, CCL16, CCL17, CCL18, CCL19, CCL2, CCL20, CCL21, CCL22, CCL23, CCL24, CCL25, CCL26, CCL27, CCL28, CCL3, CCL3L1, CCL4, CCL4L1, CCL5, CCL7, CCL8, CX3CL1, CXCL10, CXCL11, CXCL12, CXCL13, CXCL14, CXCL16, CXCL9, GRK1, GRK2, GRK3, GRK4, GRK5, GRK6, GRK7, PF4, PF4V1, XCL1, XCL2 [Wang]; YARS1 [CellTalkDB, Fantom5, Guide2Pharma, Ramilowski2015, iTALK, scConnect]
- HIF1A (Hypoxia-inducible factor 1-alpha) induces transcription of [this gene product] [ExTRI, GEREDB, Pavlidis2021; PMID 17533374]
- PPARG (Peroxisome proliferator-activated receptor gamma) induces transcription of [this gene product] [ExTRI, NTNU.Curated; PMID 18292390]
- SPI1 (Transcription factor PU.1) induces transcription of [this gene product] [ARACNe-GTEx, ENCODE-distal, ExTRI, TFactS, TRRUST, DoRothEA confidence A; PMID 9867862]
- Binding partners, no direction known: [this gene product] [HPRD, InnateDB; PMID 15946947]; CXCR2 [HPRD, InnateDB; PMID 15946947]; GNA15 [HPRD, SPIKE; PMID 9843397, 16189514]

Intercellular roles and location: adhesion, cell adhesion, cell surface, extracellular, intracellular, plasma membrane, plasma membrane transmembrane, receptor, transmembrane
SIGNOR pathways: Chemokines PDAC

Target: CXCR1
Identifier: P25024
Protein name: C-X-C chemokine receptor type 1